MNXR204420: reaction in the MetaNetX namespace

Reaction: N-acylsphingosine + ATP = ceramide 1-phosphate(2-) + ADP
Not balanced or not checked.
Compounds:
- N-acylsphingosine (MNXM1563937; vmhM:crm_hs), C19H36NO3*, charge 0, SMILES [*]C(=O)N[C@@H](CO)[C@H](O)/C=C/CCCCCCCCCCCCC
- ATP (MNXM3; chebi:30616), C10H12N5O13P3, charge -4, SMILES NC1=NC=NC2=C1N=CN2[C@@H]1O[C@H](COP(=O)([O-])OP(=O)([O-])OP(=O)([O-])[O-])[C@@H](O)[C@H]1O
- ceramide 1-phosphate(2-) (MNXM1563939; vmhM:crmp_hs), C19H35NO6P*, charge -2, SMILES [*]C(=O)N[C@@H](COP(=O)([O-])[O-])[C@H](O)/C=C/CCCCCCCCCCCCC
- ADP (MNXM40333; chebi:456216), C10H12N5O10P2, charge -3, SMILES NC1=NC=NC2=C1N=CN2[C@@H]1O[C@H](COP(=O)([O-])OP(=O)([O-])[O-])[C@@H](O)[C@H]1O

The same reaction in each source database:
- VMH CERK: ATP + N-acylsphingosine => h + ADP + ceramide 1-phosphate(2-)
